palmitoyl-CoA(4-)
Type: small molecule
Organism: Homo sapiens
Identifier: CHEBI:57379

Targets:
palmitoyl-CoA(4-) (small molecule) up-regulates the quantity of (E)-hexadec-2-enoyl-CoA(4-) (small molecule) as its precursor. PMID 20490924
palmitoyl-CoA(4-) (small molecule) up-regulates the quantity of O-palmitoyl-L-carnitine (small molecule) as its precursor. PMID 14517221
palmitoyl-CoA(4-) (small molecule) up-regulates the quantity of coenzyme A(4-) (small molecule) as its precursor. PMID 14517221